Biotransformation rule bt0104: Arylphosphoester -> Phenol derivative (EAWAG-BBD)

Arylphosphodiester -> Phenol derivative + Phosphoester
Arylphosphotriester -> Phenol derivative + Phosphodiester
Aerobic Likelihood: Likely
EAWAG-BBD Reaction(s):
- Paraoxon (CCOP(=O)(OCC)Oc1ccc(cc1)[N+]([O-])=O) + H2O => p-Nitrophenol (Oc1ccc(cc1)[N+]([O-])=O) + Diethylphosphoric acid (CCOP([O-])(=O)OCC); catalysed by aryldialkylphosphatase (EC 3.1.8.1); reference: Munnecke DM, Hsieh DP. Appl Environ Microbiol (1976) 31(1): 63-9.
Comments:
This rule is also triggered by vinylphosphoesters. The enol product of vinyl phosphate substrates rapidly tautomerizes to the more stable keto form. This rule handles the enol-keto tautomerization.
Similarities:
bt0102: Aromatic thiophosphate --> Hydroxyaromatic derivative + Thiophosphate derivative
bt0361: aliphatic Phosphoester --> Alcohol
Enzymes whose known reactions match this rule in silico (enviLink): alkaline phosphatase (EC 3.1.3.1); acid phosphatase (EC 3.1.3.2); 4-nitrophenylphosphatase (EC 3.1.3.41); phosphoenolpyruvate phosphatase (EC 3.1.3.60); aryldialkylphosphatase (EC 3.1.8.1).